UREA CYCLE/AMINO GROUP METABOLISM in Cricetulus griseus
Subsystem of iCHOv1, a genome-scale metabolic model of Cricetulus griseus. It holds 5 reactions and 15 genes.

1. HCO3 equilibration reaction (HCO3E), EC 4.2.1.1
   CO2 + H2O <-> H+ + Bicarbonate  (cytosol)
   Genes: Ca2 or Ca3 or Ca1 or Ca13 or Ca4 or Ca7 or Ca12

2. HCO3 equilibration reaction, extracellular (HCO3Ee), EC 4.2.1.1
   CO2 + H2O <-> H+ + Bicarbonate  (extracellular space)
   Genes: LOC100752607 or Ca9 or Ca6

3. HCO3 equilibration reaction (HCO3Em), EC 4.2.1.1
   CO2 + H2O <-> H+ + Bicarbonate  (mitochondria)
   Genes: Ca5a or Ca5b

4. Glycine amidinotransferase (GLYAMDTR), EC 2.1.4.1
   L-Arginine + Glycine <-> Guanidinoacetate + Ornithine  (mitochondria)
   Genes: Gatm

5. Pyrroline-5-carboxylate reductase(nadh) (P5CRx), EC 1.5.1.2, 1.5.99.8
   1-Pyrroline-5-carboxylate + 2 H+ + NADH -> NAD+ + L-Proline  (cytosol)
   Genes: Pycr2 or Pycr3